dehydro-D-arabinono-1,4-lactone biosynthesis (MetaCyc pathway; reactions matched in BKMS-react)

- D-arabinose 1-dehydrogenase (NAD+) (EC 1.1.1.116) [Saccharomyces cerevisiae S288C ARA2]: D-arabinofuranose + NAD+ = H+ + NADH + D-arabinono-1,4-lactone
   note: natural substrates
   ids: MetaCyc D-ARABINOSE-1-DEHYDROGENASE-RXN
- D-arabinose 1-dehydrogenase (NADP+) (EC 1.1.1.427): D-arabinofuranose + NADP+ = D-arabinono-1,4-lactone + NADPH + H+
   note: natural substrates
   ids: MetaCyc RXN-8776
- D-arabinono-1,4-lactone oxidase (EC 1.1.3.37) [Saccharomyces cerevisiae S288C ALO1]: D-arabinono-1,4-lactone + O2 = dehydro-D-arabinono-1,4-lactone + H2O2
   note: natural substrates
   ids: KEGG R02715; MetaCyc 1.1.3.37-RXN; BRENDA BR1036
Gene names in square brackets are Swiss-Prot proteins with that EC number.